LepI, SAM-dependent pericyclase (MITE MITE0000316; uniprot B8NJH3, genpept EED49872.1)

Organism: Aspergillus flavus NRRL3357
Cluster: leporin B (MIBiG BGC0001445)
Cofactors: SAM
S-adenosyl-l-methionine (SAM)-dependent enzyme, LepI, that can catalyse stereoselective dehydration followed by three pericyclic transformations: intramolecular Diels–Alder and hetero-Diels–Alder reactions via a single ambimodal transition state, and a retro-Claisen rearrangement

Reaction 1: dehydration. Stereoselective dehydration
  C/C=C/C=C/CCC[C@@H](C)C(O)c1c(O)c(-c2ccccc2)c[nH]c1=O => CC=CC=CCCC[C@@H](C)C=C1C(=O)NC=C(c2ccccc2)C1=O (Dehydration reaction) [intermediate]
  reaction SMARTS: [#8:1]-[#6:2]1:[#6:12](:[#6:25](=[#8:26]):[#7:11]:[#6:10]:[#6:3]:1-[#6:4]1:[#6:9]:[#6:8]:[#6:7]:[#6:6]:[#6:5]:1)-[#6:13](-[#6@@:15](-[#6:17]-[#6:18]-[#6:19]-[#6:20]=[#6:21]-[#6:22]=[#6:23]-[#6:24])/[#6:16])-[#8]>>[#8:1]=[#6:2]1-[#6:12](=[#6:16]-[#6@@:15](-[#6:17]-[#6:18]-[#6:19]-[#6:20]=[#6:21]-[#6:22]=[#6:23]-[#6:24])/[#6:13])-[#6:25](=[#8:26])-[#7:11]-[#6:10]=[#6:3]-1-[#6:4]1:[#6:5]:[#6:6]:[#6:7]:[#6:8]:[#6:9]:1
  evidence: In vitro assay; doi:10.1038/nature23882
Reaction 2: cyclization, other. Hetero Diels-Alder reaction
  C/C=C/C=C/CCC[C@@H](C)/C=C1/C(=O)NC=C(c2ccccc2)C1=O => CC=C[C@@H]1Oc2c(-c3ccccc3)c[nH]c(=O)c2C2C1CCC[C@H]2C (Hetero Diels-Alder reaction) [intermediate]
  reaction SMARTS: [#8:1]=[#6:2]1-[#6:14](=[#6:15]-[#6@@:16](-[#6:18]-[#6:19]-[#6:20]-[#6:21]=[#6:22]-[#6:23]=[#6:24]-[#6:25])/[#6:17])-[#6:12](=[#8:13])-[#7:11]-[#6:10]=[#6:3]-1-[#6:4]1:[#6:9]:[#6:8]:[#6:7]:[#6:6]:[#6:5]:1>>[#6:17]/[#6@:16]1-[#6:18]2-[#6:14]3-[#6:12](=[#8:13])-[#7:11]-[#6:10]=[#6:3](-[#6:4]4-[#6:5]=[#6:6]-[#6:7]=[#6:8]-[#6:9]=4)-[#6:2]=3-[#8:1]-[#6@@:20](/[#6:21]=[#6:22]-[#6:23])-[#6:19]-2-[#6:25]-[#6:24]-[#6:15]-1
  evidence: Heterologous expression, In vitro assay; doi:10.1038/nature23882

References: doi:10.1038/nature23882